Reactions with no subsystem in Methanosarcina barkeri (part 3 of 4)
Subsystem of Feist2006_methanogenesis_OptiH2-CO2 (BioModels MODEL5662398146), a genome-scale metabolic model of Methanosarcina barkeri. It holds 602 reactions.

- 2 Cob II yrinate a c diamide + NADH -> 2 Cob I yrinate a c diamide + H+ + NAD+ in the cytosol. cob II yrinic acid a c-diamide reductase, no gene assigned.
- ATP + Cob I yrinate a c diamide + H+ -> Adenosyl cobyrinate diamide + Inorganic triphosphate in the cytosol. cob I yrinic acid a c-diamide adenosyltransferase (EC 2.5.1.17), no gene assigned.
- Adenosyl cobyrinate diamide + 4 ATP + 4 L-Glutamine + 4 H2O -> adenosyl-cobyric acid + 4 ADP + 4 L-Glutamate + 4 H+ + 4 Phosphate in the cytosol. adenosylcobyric acid synthase glutamine-hydrolysing (EC 6.3.5.10), no gene assigned.
- adenosyl-cobyric acid + D-1-Aminopropan-2-ol O-phosphate + ATP -> Adenosyl cobinamide phosphate + ADP + H+ + Phosphate in the cytosol. adenosylcobinamide-phosphate synthase (EC 6.3.1.10), no gene assigned.
- Adenosyl cobinamide phosphate + GTP + H+ -> Adenosine-GDP-cobinamide + Diphosphate in the cytosol. Adenosyl cobinamide phosphate guanyltransferase (EC 2.7.7.62), no gene assigned.
- Adenosine-GDP-cobinamide + N1- alpha-D-ribosyl -5-hydroxybenzimidazole -> Adenosylcobalamin-HBI + GMP + H+ in the cytosol. Adenosylcobalamin 5 -phosphate synthase, no gene assigned.
- ATP + Cobinamide + H+ <-> Adenosyl cobinamide + Inorganic triphosphate in the cytosol. Cobinamide adenyltransferase (EC 2.5.1.17), no gene assigned.
- Adenosyl cobinamide + H2O -> adenosyl-cobyric acid + 1-Aminopropan-2-ol in the cytosol. Adenosyl cobinamide amidohydrolase (EC 3.5.1.90), no gene assigned.
- 1-Aminopropan-2-ol + ATP -> ADP + D-1-Aminopropan-2-ol O-phosphate + H+ in the cytosol. aminopropanol phosphorylase, no gene assigned.
- AMP + Inorganic triphosphate <-> ADP + Diphosphate in the cytosol. adenylate kinase Inorganic triphosphate (EC 2.7.4.3), no gene assigned.
- L-Glutamine + H2O + 5-Phospho-alpha-D-ribose 1-diphosphate -> L-Glutamate + Diphosphate + 5-Phospho-beta-D-ribosylamine in the cytosol. glutamine phosphoribosyldiphosphate amidotransferase (EC 2.4.2.14), no gene assigned.
- L-Aspartate + ATP + L-Glutamine + H2O -> AMP + L-Asparagine + L-Glutamate + H+ + Diphosphate in the cytosol. asparagine synthase glutamine-hydrolysing (EC 6.3.5.4), no gene assigned.
- L-Asparagine + H2O -> L-Aspartate + Ammonium in the cytosol. _L-asparaginase (EC 3.5.1.1, 3.5.1.38, 3.5.5.4), no gene assigned.
- L-Aspartate + ATP + tRNA Asp -> AMP + L-Aspartyl-tRNA Asp + Diphosphate in the cytosol. Aspartyl-tRNA synthetase (EC 6.1.1.12, 6.1.1.23), no gene assigned.
- L-Aspartate + Carbamoyl phosphate -> N-Carbamoyl-L-aspartate + H+ + Phosphate in the cytosol. aspartate carbamoyltransferase (EC 2.1.3.2), no gene assigned.
- S -Dihydroorotate + H2O <-> N-Carbamoyl-L-aspartate + H+ in the cytosol. _dihydroorotase (EC 3.5.2.3), no gene assigned.
- L-Aspartate + H+ -> beta-Alanine + CO2 in the cytosol. aspartate 1-decarboxylase (EC 4.1.1.11, 4.1.1.15), no gene assigned.
- L-Carnosine + H2O <-> beta-Alanine + L-Histidine in the cytosol. Nalpha- beta-alanyl -L-histidine hydrolase, no gene assigned.
- ATP + L-Histidine + tRNA His -> AMP + L-Histidyl-tRNA His + Diphosphate in the cytosol. Histidyl-tRNA synthetase (EC 6.1.1.21), no gene assigned.
- H+ + L-Histidine -> CO2 + Histamine in the cytosol. histidine decarboxylase (EC 4.1.1.22, 4.1.1.28), no gene assigned.
- 5-amino-1- 5-phospho-D-ribosyl imidazole-4-carboxylate + L-Aspartate + ATP <-> S -2- 5-Amino-1- 5-phospho-D-ribosyl imidazole-4-carboxamido succinate + ADP + H+ + Phosphate in the cytosol. phosphoribosylaminoimidazolesuccinocarboxamide synthase, no gene assigned.
- S -2- 5-Amino-1- 5-phospho-D-ribosyl imidazole-4-carboxamido succinate -> 5-Amino-1- 5-Phospho-D-ribosyl imidazole-4-carboxamide + Fumarate in the cytosol. adenylosuccinate lyase, no gene assigned.
- L-Aspartate + ATP -> 4-Phospho-L-aspartate + ADP in the cytosol. aspartate kinase irreversible, no gene assigned.
- 4-Phospho-L-aspartate + H+ + NADPH -> L-Aspartate 4-semialdehyde + NADP+ + Phosphate in the cytosol. aspartate-semialdehyde dehydrogenase irreversible, no gene assigned.
- L-Homoserine + NADP+ <-> L-Aspartate 4-semialdehyde + H+ + NADPH in the cytosol. homoserine dehydrogenase NADPH (EC 1.1.1.3), no gene assigned.
- L-Aspartate 4-semialdehyde + Pyruvate -> 2 3-Dihydrodipicolinate + H+ + 2 H2O in the cytosol. dihydrodipicolinate synthase, no gene assigned.
- 2 3-Dihydrodipicolinate + H+ + NADPH -> NADP+ + 2 3 4 5-Tetrahydrodipicolinate in the cytosol. dihydrodipicolinate reductase NADPH (EC 1.3.1.26), no gene assigned.
- 2 H+ + NADPH + Ammonium + 2 3 4 5-Tetrahydrodipicolinate -> meso-2 6-Diaminoheptanedioate + NADP+ in the cytosol. diaminopimelate dehydrogenase, no gene assigned.
- meso-2 6-Diaminoheptanedioate + H+ -> CO2 + L-Lysine in the cytosol. diaminopimelate decarboxylase (EC 4.1.1.20), no gene assigned.
- ATP + L-Lysine + tRNA Lys -> AMP + L-Lysine-tRNA Lys + Diphosphate in the cytosol. Lysyl-tRNA synthetase (EC 6.1.1.6), no gene assigned.
- L-Lysine <-> 3S -3 6-Diaminohexanoate in the cytosol. lysine 2 3-aminomutase (EC 5.4.3.2), no gene assigned.
- L-Aspartate 4-semialdehyde + 6-deoxy-5-ketomannitol 1-phosphate -> 3 7-dideoxy-D-threo-hepto-2-amino-6-ulosonate + Glyceraldehyde 3-phosphate in the cytosol. 6-deoxy-5-ketomannitol 1-phosphate:L-aspartate semialdehyde ligase, no gene assigned.
- 3 7-dideoxy-D-threo-hepto-2-amino-6-ulosonate + H2O + NAD+ -> 3 7-dideoxy-D-threo-hepto-2 6-diulosonate + H+ + NADH + Ammonium in the cytosol. 3 7-dideoxy-D-threo-hepto-2 6-diulosonate synthase, no gene assigned.
- 3 7-dideoxy-D-threo-hepto-2 6-diulosonate -> 3-Dehydroquinate in the cytosol. 3-dehydroquinate synthase, no gene assigned.
- 3-Dehydroquinate <-> 3-Dehydroshikimate + H2O in the cytosol. 3-dehydroquinate dehydratase, no gene assigned.
- 3-Dehydroshikimate + H+ + NADPH <-> NADP+ + Shikimate in the cytosol. shikimate dehydrogenase (EC 1.1.1.25, 1.1.1.282), no gene assigned.
- ATP + Shikimate -> ADP + H+ + Shikimate 5-phosphate in the cytosol. shikimate kinase (EC 2.7.1.71), no gene assigned.
- Glyceraldehyde 3-phosphate + Sedoheptulose 7-phosphate <-> D-Erythrose 4-phosphate + D-Fructose 6-phosphate in the cytosol. _transaldolase (EC 2.2.1.2), no gene assigned.
- L-Aspartate + GTP + IMP -> N6- 1 2-Dicarboxyethyl -AMP + GDP + 2 H+ + Phosphate in the cytosol. adenylosuccinate synthase (EC 6.3.4.4), no gene assigned.
- N6- 1 2-Dicarboxyethyl -AMP -> AMP + Fumarate in the cytosol. adenylosuccinate lyase, no gene assigned.
- ATP + L-Glutamine + H2O + UTP -> ADP + CTP + L-Glutamate + 2 H+ + Phosphate in the cytosol. CTP synthase glutamine (EC 6.3.4.2), no gene assigned.
- ATP + CDP <-> ADP + CTP in the cytosol. nucleoside-diphosphate kinase ATP:CDP (EC 2.7.4.6), no gene assigned.
- CTP + H2O -> CDP + H+ + Phosphate in the cytosol. nucleoside-triphosphatase CTP (EC 3.6.1.15, 3.6.1.5), no gene assigned.
- CDP + Reduced thioredoxin -> dCDP + H2O + Oxidized thioredoxin in the cytosol. ribonucleoside-diphosphate reductase CDP (EC 1.17.4.1), no gene assigned.
- ATP + dCDP <-> ADP + dCTP in the cytosol. nucleoside-diphosphate kinase ATP:dCDP (EC 2.7.4.6), no gene assigned.
- dCTP + H+ + H2O -> dUTP + Ammonium in the cytosol. dCTP deaminase (EC 3.5.4.13), no gene assigned.
- ATP + dUDP <-> ADP + dUTP in the cytosol. nucleoside-diphosphate kinase ATP:dUDP (EC 2.7.4.6), no gene assigned.
- dUTP + H2O -> dUDP + H+ + Phosphate in the cytosol. nucleoside-triphosphatase dUTP (EC 3.6.1.15, 3.6.1.39), no gene assigned.
- ATP + dUMP <-> ADP + dUDP in the cytosol. uridylate kinase dUMP (EC 2.7.4.13, 2.7.4.4, 2.7.4.9), no gene assigned.
- dCTP + H2O -> dCDP + H+ + Phosphate in the cytosol. nucleoside-triphosphatase dCTP (EC 3.6.1.15), no gene assigned.
- ATP + dCMP <-> ADP + dCDP in the cytosol. cytidylate kinase dCMP (EC 2.7.4.13, 2.7.4.14, 2.7.4.25), no gene assigned.
- H+ + NADPH + Oxidized thioredoxin -> NADP+ + Reduced thioredoxin in the cytosol. thioredoxin reductase NADPH (EC 1.6.4.5, 1.8.1.9), no gene assigned.
- ADP + Reduced thioredoxin -> dADP + H2O + Oxidized thioredoxin in the cytosol. ribonucleoside-diphosphate reductase ADP (EC 1.17.4.1), no gene assigned.
- ATP + dADP <-> ADP + dATP in the cytosol. nucleoside-diphosphate kinase ATP:dADP (EC 2.7.4.6), no gene assigned.
- dAMP + dATP <-> 2 dADP in the cytosol. adenylate kinase d form, no gene assigned.
- ATP + dAMP <-> ADP + dADP in the cytosol. deoxyadenylate kinase (EC 2.7.4.11, 2.7.4.13, 2.7.4.3), no gene assigned.
- dATP + H2O -> dADP + H+ + Phosphate in the cytosol. nucleoside-triphosphatase dATP, no gene assigned.
- GDP + Reduced thioredoxin -> dGDP + H2O + Oxidized thioredoxin in the cytosol. ribonucleoside-diphosphate reductase GDP (EC 1.17.4.1), no gene assigned.
- ATP + dGDP <-> ADP + dGTP in the cytosol. nucleoside-diphosphate kinase ATP:dGDP (EC 2.7.4.6), no gene assigned.
- dGTP + H2O -> dGDP + H+ + Phosphate in the cytosol. nucleoside-triphosphatase dGTP (EC 3.6.1, 3.6.1.15), no gene assigned.
- Reduced thioredoxin + UDP -> dUDP + H2O + Oxidized thioredoxin in the cytosol. ribonucleoside-diphosphate reductase UDP (EC 1.17.4.1), no gene assigned.
- 3 -Phosphoadenylyl sulfate + Reduced thioredoxin -> 2 H+ + Adenosine 3 5 -bisphosphate + Sulfite + Oxidized thioredoxin in the cytosol. phosphoadenylyl-sulfate reductase thioredoxin (EC 1.8.4.8), no gene assigned.
- ATP + Reduced thioredoxin -> dATP + H2O + Oxidized thioredoxin in the cytosol. ribonucleoside-triphosphate reductase ATP (EC 1.17.4.2), no gene assigned.
- GTP + Reduced thioredoxin -> dGTP + H2O + Oxidized thioredoxin in the cytosol. ribonucleoside-triphosphate reductase GTP (EC 1.17.4.2), no gene assigned.
- CTP + Reduced thioredoxin -> dCTP + H2O + Oxidized thioredoxin in the cytosol. ribonucleoside-triphosphate reductase CTP (EC 1.17.4.2), no gene assigned.
- Reduced thioredoxin + UTP -> dUTP + H2O + Oxidized thioredoxin in the cytosol. ribonucleoside-triphosphate reductase UTP (EC 1.17.4.2), no gene assigned.
- ATP + CMP <-> ADP + CDP in the cytosol. cytidylate kinase CMP (EC 2.7.4.14, 2.7.4.25), no gene assigned.
- 2 ATP + dihydrosirohydrochlorin + 2 L-Glutamine + 2 H2O + nickel -> 2 ADP + coenzyme F390 precursor 1 + 2 L-Glutamate + 5 H+ + 2 Phosphate in the cytosol. coenzyme F430 precursor synthase 1 aminase, no gene assigned.
- coenzyme F390 precursor 1 + 2 H+ + NADH -> coenzyme F430 precursor 2 + NAD+ in the cytosol. coenzyme F430 precursor synthase 2 reduction, no gene assigned.
- coenzyme F430 precursor 2 + H+ + NADH -> coenzyme f430 precursor 3 + NAD+ in the cytosol. coenzyme F430 precursor synthase 3 reduction, no gene assigned.
- coenzyme f430 precursor 3 -> 15 17-seco-F430-17-acid in the cytosol. coenzyme F430 precursor synthase 4 cyclization, no gene assigned.
- H+ + 15 17-seco-F430-17-acid -> coenzyme F430 + H2O in the cytosol. coenzyme F430 precursor synthase 5 cyclization, no gene assigned.
- 2 ATP + L-Glutamine + H2O + Bicarbonate -> 2 ADP + Carbamoyl phosphate + L-Glutamate + 2 H+ + Phosphate in the cytosol. carbamoyl-phosphate synthase glutamine-hydrolysing (EC 6.3.5.5), no gene assigned.
- chorismate + L-Glutamine -> Anthranilate + L-Glutamate + H+ + Pyruvate in the cytosol. anthranilate synthase (EC 4.1.3.27), no gene assigned.
- Anthranilate + 5-Phospho-alpha-D-ribose 1-diphosphate -> Diphosphate + N- 5-Phospho-D-ribosyl anthranilate in the cytosol. anthranilate phosphoribosyltransferase (EC 2.4.2.18), no gene assigned.
- N- 5-Phospho-D-ribosyl anthranilate -> 1- 2-Carboxyphenylamino -1-deoxy-D-ribulose 5-phosphate in the cytosol. phosphoribosylanthranilate isomerase irreversible (EC 5.3.1.24), no gene assigned.
- 1- 2-Carboxyphenylamino -1-deoxy-D-ribulose 5-phosphate + H+ -> C - 3-Indolyl -glycerol 3-phosphate + CO2 + H2O in the cytosol. indole-3-glycerol-phosphate synthase (EC 4.1.1.48), no gene assigned.
- C - 3-Indolyl -glycerol 3-phosphate -> Glyceraldehyde 3-phosphate + Indole in the cytosol. tryptophan synthase indoleglycerol phosphate (EC 4.1.2.8, 4.2.1.20), no gene assigned.
- ATP + H2O + Pyruvate -> AMP + 2 H+ + Phosphoenolpyruvate + Phosphate in the cytosol. phosphoenolpyruvate synthase (EC 2.7.9.2), no gene assigned.
- ADP + H+ + Phosphoenolpyruvate -> ATP + Pyruvate in the cytosol. pyruvate kinase (EC 2.7.1.40), no gene assigned.
- H+ + 2 Pyruvate -> S -2-Acetolactate + CO2 in the cytosol. acetolactate synthase (EC 2.2.1.6), no gene assigned.
- S -2-Acetolactate + H+ -> R -Acetoin + CO2 in the cytosol. acetolactate decarboxylase (EC 4.1.1.5), no gene assigned.
- R -2 3-Dihydroxy-3-methylbutanoate + NADP+ <-> S -2-Acetolactate + H+ + NADPH in the cytosol. ketol-acid reductoisomerase 2 3-dihydroxy-3-methylbutanoate (EC 1.1.1.383, 1.1.1.86), no gene assigned.
- H+ + Pyruvate -> Acetaldehyde + CO2 in the cytosol. pyruvate decarboxylase (EC 4.1.1.1), no gene assigned.
- 2-Oxobutanoate + H+ + Pyruvate -> S -2-Aceto-2-hydroxybutanoate + CO2 in the cytosol. 2-aceto-2-hydroxybutanoate synthase (EC 2.2.1.6), no gene assigned.
- S -2-Aceto-2-hydroxybutanoate + H+ + NADPH <-> R -2 3-Dihydroxy-3-methylpentanoate + NADP+ in the cytosol. ketol-acid reductoisomerase 2-Acetolactate (EC 1.1.1.86), no gene assigned.
- R -2 3-Dihydroxy-3-methylpentanoate -> S -3-Methyl-2-oxopentanoate + H2O in the cytosol. Dihydroxy-acid dehydratase 2 3-dihydroxy-3-methylpentanoate (EC 4.2.1.9), no gene assigned.
- ATP + Bicarbonate + Pyruvate -> ADP + H+ + Oxaloacetate + Phosphate in the cytosol. pyruvate carboxylase (EC 6.4.1.1), no gene assigned.
- H+ + NADH + Oxaloacetate -> L-Malate + NAD+ in the cytosol. malate dehydrogenase other direction (EC 1.1.1.299, 1.1.1.37), no gene assigned. Closed in the default model.
- L-Malate + NADP+ -> H+ + NADPH + Oxaloacetate in the cytosol. malate dehydrogenase NADP+ (EC 1.1.1.299, 1.1.1.82), no gene assigned.
- H2O + NAD+ + Succinic semialdehyde -> 2 H+ + NADH + Succinate in the cytosol. succinate-semialdehyde dehydrogenase NAD (EC 1.2.1.16, 1.2.1.24), no gene assigned.
- H2O + NADP+ + Succinic semialdehyde -> 2 H+ + NADPH + Succinate in the cytosol. succinate-semialdehyde dehydrogenase NADP (EC 1.2.1.16, 1.2.1.79), no gene assigned.
- H2O + L-Histidinol phosphate -> L-Histidinol + Phosphate in the cytosol. _histidinol-phosphatase (EC 3.1.3.15), no gene assigned.
- H2O + L-Histidinol + 2 NAD+ -> 3 H+ + L-Histidine + 2 NADH in the cytosol. histidinol dehydrogenase (EC 1.1.1.23), no gene assigned.
- D-Fructose 1 6-bisphosphate + NAD+ -> 4-ketofructose 1 6-bisphosphate + H+ + NADH in the cytosol. fructose-bisphosphate oxidase, no gene assigned.
- 4-ketofructose 1 6-bisphosphate -> 4 5-diketo-6-deoxyfructose 1-phosphate + Phosphate in the cytosol. 4-ketofructose 1 6-bisphosphate phosphatase, no gene assigned.
- 4 5-diketo-6-deoxyfructose 1-phosphate + H+ + NADH -> 6-deoxy-5-ketofructose 1-phosphate + NAD+ in the cytosol. 6-deoxy-5-ketofructose 1-phosphate synthase, no gene assigned.
- 6-deoxy-5-ketofructose 1-phosphate + H+ + NADH <-> 6-deoxy-5-ketomannitol 1-phosphate + NAD+ in the cytosol. 6-deoxy-5-ketofructose 1-phosphate reductase, no gene assigned.
- Dihydroxyacetone phosphate + H+ + NADH <-> Glycerol 1-phosphate + NAD+ in the cytosol. glycerol-1-phosphate dehydrogenase NAD, no gene assigned.
- D-Fructose 1-phosphate <-> Dihydroxyacetone phosphate + D-Glyceraldehyde in the cytosol. D-Fructose 1-phosphate D-glyceraldehyde-3-phosphate-lyase (EC 4.1.2.13), no gene assigned.
- Acetoacetyl-CoA + Acetyl-CoA + H2O -> CoA + H+ + Hydroxymethylglutaryl-CoA in the cytosol. Hydroxymethylglutaryl CoA synthase ir, no gene assigned.
- 2 H+ + Hydroxymethylglutaryl-CoA + 2 NADPH -> CoA + R -Mevalonate + 2 NADP+ in the cytosol. Hydroxymethylglutaryl CoA reductase ir, no gene assigned.
- ATP + R -Mevalonate -> R -5-Phosphomevalonate + ADP + H+ in the cytosol. mevalonate kinase atp (EC 2.7.1.36), no gene assigned.
- R -5-Phosphomevalonate + ATP -> R -5-Diphosphomevalonate + ADP in the cytosol. phosphomevalonate kinase (EC 2.7.4.2), no gene assigned.
- R -5-Diphosphomevalonate + H+ -> CO2 + methyl-3-hydroxyl diphosphate in the cytosol. diphosphomevalonate decarboxylase 2, no gene assigned.
- Isopentenyl diphosphate + methyl-3-hydroxyl diphosphate -> 3-hydroxy-geranyl diphsophate + Diphosphate in the cytosol. dimethylallyltranstransferase 3-hydroxy, no gene assigned.
- 3-hydroxy-geranyl diphsophate + Isopentenyl diphosphate -> 3-hydroxy-farnesyl diphosphate + Diphosphate in the cytosol. geranyltranstransferase 3-hydroxy, no gene assigned.
- 3-hydroxy-farnesyl diphosphate + Isopentenyl diphosphate -> 3-hydroxy-geranylgeranyl diphosphate + Diphosphate in the cytosol. farnesyltranstransferase 3-hyroxy, no gene assigned.
- R -5-Diphosphomevalonate + ATP -> ADP + CO2 + Isopentenyl diphosphate + Phosphate in the cytosol. diphosphomevalonate decarboxylase (EC 4.1.1.33), no gene assigned.
- 2 Acetyl-CoA -> Acetoacetyl-CoA + CoA in the cytosol. acetyl-CoA C-acetyltransferase, no gene assigned.
- 3- 4-Hydroxyphenyl pyruvate + 4- 1-D-Ribitylamino -5-aminouracil + H2O + 2 NADP+ -> 7 8-didemethyl-8-hydroxy-5-deazariboflavin + 2 H+ + 2 NADPH + Ammonium + Oxalate in the cytosol. 7 8-didemethyl-8-hydroxy-5-deazariboflavin synthetase, no gene assigned.
- 7 8-didemethyl-8-hydroxy-5-deazariboflavin + lactyl- 2 -diphospho- 5 -guanosine -> coenzyme ferredoxin 420-0 + GMP + H+ in the cytosol. LPPG:Fo 2-phospho-L-lactate transferase (EC 2.7.8.28), no gene assigned.
- H+ + Oxalate -> CO2 + Formate in the cytosol. oxalate decarboxylase (EC 4.1.1.2), no gene assigned.
- Formate + NAD+ -> CO2 + NADH in the cytosol. formate dehydrogenase (EC 1.2.1.2), no gene assigned.
- 5-hydroxybenzimidazole + Nicotinate D-ribonucleotide -> N1- 5-Phospho-alpha-D-ribosyl -5-hydroxybenzimidazole + H+ + Nicotinate in the cytosol. Nicotinate-nucleotide 5-hydroxybenzimidazole phosphoribosyltransferase, no gene assigned.
- N1- 5-Phospho-alpha-D-ribosyl -5-hydroxybenzimidazole + H2O -> Phosphate + N1- alpha-D-ribosyl -5-hydroxybenzimidazole in the cytosol. alpha-ribazole 5-phosphate phosphatase, no gene assigned.
- H+ + Nicotinate + 5-Phospho-alpha-D-ribose 1-diphosphate <-> Nicotinate D-ribonucleotide + Diphosphate in the cytosol. NAPRTase rev, no gene assigned.
- Hypoxanthine + 5-Phospho-alpha-D-ribose 1-diphosphate -> IMP + Diphosphate in the cytosol. hypoxanthine phosphoribosyltransferase Hypoxanthine (EC 2.4.2.8), no gene assigned.
- H2O + IMP + NAD+ -> H+ + NADH + Xanthosine 5 -phosphate in the cytosol. IMP dehydrogenase (EC 1.1.1.205), no gene assigned.
- ATP + 5-Phospho-alpha-D-ribose 1-diphosphate -> Diphosphate + 1- 5-Phosphoribosyl -ATP in the cytosol. ATP phosphoribosyltransferase (EC 2.4.2.17), no gene assigned.
- H2O + 1- 5-Phosphoribosyl -ATP -> H+ + Diphosphate + 1- 5-Phosphoribosyl -AMP in the cytosol. phosphoribosyl-ATP pyrophosphatase (EC 3.6.1.31), no gene assigned.
- H2O + 1- 5-Phosphoribosyl -AMP -> 1- 5-Phosphoribosyl -5- 5-phosphoribosylamino methylideneamino imidazole-4-carboxamide in the cytosol. phosphoribosyl-AMP cyclohydrolase (EC 3.5.4.19), no gene assigned.
- 1- 5-Phosphoribosyl -5- 5-phosphoribosylamino methylideneamino imidazole-4-carboxamide -> 5- 5-phospho-1-deoxyribulos-1-ylamino methylideneamino -1- 5-phosphoribosyl imidazole-4-carboxamide in the cytosol. 1- 5-phosphoribosyl -5- 5-phosphoribosylamino methylideneamino imidazole-4-carboxamide isomerase irreversible, no gene assigned.
- H2O + 5-Phospho-alpha-D-ribose 1-diphosphate -> H+ + Phosphate + D-Ribose 1 5-bisphosphate in the cytosol. phosphoribosylpyrophosphate phosphatase (EC 3.6.1), no gene assigned.
- D-Ribose 1 5-bisphosphate -> D-Ribulose 1 5-bisphosphate in the cytosol. ribose 1 5-bisphosphate isomerase (EC 5.3.1.29), no gene assigned.
- CO2 + H2O + D-Ribulose 1 5-bisphosphate -> 2 3-Phospho-D-glycerate + 2 H+ in the cytosol. ribulose-bisphosphate carboxylase (EC 4.1.1.39), no gene assigned.
- 3-Phospho-D-glycerate + ATP <-> 3-Phospho-D-glyceroyl phosphate + ADP in the cytosol. phosphoglycerate kinase (EC 2.7.2.3), no gene assigned.
- 3-Phospho-D-glyceroyl phosphate + H+ + NADH -> Glyceraldehyde 3-phosphate + NAD+ + Phosphate in the cytosol. glyceraldehyde-3-phosphate dehydrogenase (EC 1.2.1.12, 1.2.1.59), no gene assigned.
- 3-Phospho-D-glyceroyl phosphate + H+ + NADPH -> Glyceraldehyde 3-phosphate + NADP+ + Phosphate in the cytosol. glyceraldehyde-3-phosphate dehydrogenase NAD P + phosphorylating, no gene assigned.
- 3-Phospho-D-glyceroyl phosphate + H2O -> 3-Phospho-D-glycerate + H+ + Phosphate in the cytosol. _acylphosphatase (EC 3.6.1.7), no gene assigned.
- D-Glycerate 2-phosphate <-> 3-Phospho-D-glycerate in the cytosol. phosphoglycerate mutase (EC 5.4.2.1, 5.4.2.11, 5.4.2.12), no gene assigned.
- 3-Phospho-D-glycerate + NAD+ -> 3-Phosphohydroxypyruvate + H+ + NADH in the cytosol. phosphoglycerate dehydrogenase (EC 1.1.1.95), no gene assigned.
- ATP + alpha-D-Ribose 5-phosphate <-> AMP + H+ + 5-Phospho-alpha-D-ribose 1-diphosphate in the cytosol. phosphoribosylpyrophosphate synthetase (EC 2.7.6.1), no gene assigned.
- Guanine + 5-Phospho-alpha-D-ribose 1-diphosphate -> GMP + Diphosphate in the cytosol. guanine phosphoribosyltransferase (EC 2.4.2.22, 2.4.2.7, 2.4.2.8), no gene assigned.
- Adenine + 5-Phospho-alpha-D-ribose 1-diphosphate -> AMP + Diphosphate in the cytosol. adenine phosphoribosyltransferase (EC 2.4.2.7, 2.4.2.8), no gene assigned.
- 4-Aminobenzoate + H+ + 5-Phospho-alpha-D-ribose 1-diphosphate -> 4- B-D-ribofuranosyl aminobenzene 5 -phosphate + CO2 + Diphosphate in the cytosol. beta-ribofuranosylaminobenzene 5 -phosphate synthase, no gene assigned.
- 6-hydroxymethyl-dihydropterin pyrophosphate + 4- B-D-ribofuranosyl aminobenzene 5 -phosphate -> 7 8-dihydropterin-6-ylmethyl-4- B-D-ribofuranosyl aminobenzene 5 -phosphate + Diphosphate in the cytosol. 7 8 dihydropteroate synthase methanopterin, no gene assigned.
- NAD+ + Prephenate -> 3- 4-Hydroxyphenyl pyruvate + CO2 + NADH in the cytosol. prephenate dehydrogenase (EC 1.3.1.12), no gene assigned.
- ATP + L-Cysteine + 1-deoxy-D-xylulose 5-phosphate + L-Tyrosine -> 4-Hydroxy-benzyl alcohol + 4-Methyl-5- 2-phosphoethyl -thiazole + L-Alanine + AMP + CO2 + H+ + H2O + Diphosphate in the cytosol. thiazole phosphate synthesis, no gene assigned.
- L-Alanine + ATP + tRNA Ala -> L-Alanyl-tRNA Ala + AMP + Diphosphate in the cytosol. Alanyl-tRNA synthetase (EC 6.1.1.7), no gene assigned.
- L-Cysteine + H2O -> Hydrogen sulfide + Ammonium + Pyruvate in the cytosol. Cysteine Desulfhydrase (EC 4.4.1.1, 4.4.1.28, 4.4.1.8), no gene assigned.
- ATP + L-Cysteine + tRNA Cys -> AMP + L-Cysteinyl-tRNA Cys + Diphosphate in the cytosol. Cysteinyl-tRNA synthetase (EC 6.1.1.15, 6.1.1.16), no gene assigned.
- trans-Aconitate + S-Adenosyl-L-methionine -> E-3-carboxy-2-pentenedioate 6-methyl ester + S-Adenosyl-L-homocysteine in the cytosol. Trans-aconitate methyltransferase (EC 2.1.1.144), no gene assigned.
- S-Adenosyl-L-methionine + cobalt-precorrin 2 -> S-Adenosyl-L-homocysteine + cobalt-precorrin 3 + H+ in the cytosol. precorrin-2 C20-methyltransferase (EC 2.1.1.151), no gene assigned.
- S-Adenosyl-L-methionine + cobalt-precorrin 3 -> S-Adenosyl-L-homocysteine + cobalt-precorrin 4 in the cytosol. precorrin-3B C17-methyltransferase (EC 2.1.1.131), no gene assigned.